MNXR97470: Dipeptide transport via ABC system met ala

Reaction: H(+) [side 1] + ADP [side 1] + Met L ala L [side 1] + phosphate [side 1] = ATP [side 1] + Met L ala L [side 2] + H2O [side 1]
Mass and charge balanced. Transport between compartments.
Compounds:
- H(+) (MNXM1; mnx:PROTON), H, charge 1, SMILES [H+]
- ADP (MNXM40333; chebi:456216), C10H12N5O10P2, charge -3, SMILES NC1=NC=NC2=C1N=CN2[C@@H]1O[C@H](COP(=O)([O-])OP(=O)([O-])[O-])[C@@H](O)[C@H]1O
- Met L ala L (MNXM8868; biggM:met_L_ala__L)
- phosphate (MNXM9; chebi:43474), HO4P, charge -2, SMILES [H]OP(=O)([O-])[O-]
- ATP (MNXM3; chebi:30616), C10H12N5O13P3, charge -4, SMILES NC1=NC=NC2=C1N=CN2[C@@H]1O[C@H](COP(=O)([O-])OP(=O)([O-])OP(=O)([O-])[O-])[C@@H](O)[C@H]1O
- H2O (WATER; mnx:WATER), H2O, charge 0, SMILES [H]O[H]
EC numbers: 3.A.1.5.-

The same reaction in each source database:
- BiGG DIPEPabc12 (Dipeptide transport via ABC system met ala): ADP C10H12N5O10P2 [cytosol] + H+ [cytosol] + Phosphate [cytosol] + Met L ala L C8H16N2O3S [cytosol] = ATP C10H12N5O13P3 [cytosol] + H2O H2O [cytosol] + Met L ala L C8H16N2O3S [extracellular]
- ModelSEED rxn05536 (Dipeptide transport via ABC system (met-ala); DIPEPabc12): H2O [inside] + ATP [inside] + met-L-ala-L [outside] = ADP [inside] + Phosphate [inside] + H+ [inside] + met-L-ala-L [inside]
